Pathway figure: Ingenuity Pathway Analysis regulator effect networks analysis of differentially expressed (DE) genes between Muc1−/− vs
Paper: Influence of the MUC1 Cell Surface Mucin on Gastric Mucosal Gene Expression Profiles in Response to Helicobacter pylori Infection in Mice. Yong H. Sheng, et al. Front Cell Infect Microbiol. 2020;10:343. PMC7393270, F8
Candidate Homo sapiens genes, from OCR of the figure and alias matching: STAT2, SNCA, DNASE2, TLR3, IKBKG, ISG15, GBP2, DHX58, OAS3, OAS2, USP8, RSAD2

Caption: Ingenuity Pathway Analysis regulator effect networks analysis of differentially expressed (DE) genes between Muc1−/− vs. wild type gastric tissues at 72 h H. pylori infection. Log ratio fold changes of DE genes in our data set is shown underneath each gene (red color symbol indicates increased expression). Prediction legend is the same as for .
